# Nitrite reductase [NAD(P)H] large subunit (nirB, PA1781)

Organism: Pseudomonas aeruginosa PAO1
General function: Involved in oxidation-reduction process
Specific function: Ammonium hydroxide + 3 NAD(P)(+) + H(2)O = nitrite + 3 NAD(P)H

## Metabolites
Ammonia; Ammonium; Hydrogen ion; NAD; NADH; NADP; NADPH; Nitrite; Water

## Gene Ontology
Function: adenyl nucleotide binding; binding; catalytic activity; cation binding; FAD or FADH2 binding; heme binding; ion binding; iron ion binding; iron-sulfur cluster binding; metal cluster binding; metal ion binding; NADP or NADPH binding; nitrite reductase [NAD(P)H] activity; nucleoside binding; nucleotide binding; oxidoreductase activity; oxidoreductase activity, acting on other nitrogenous compounds as donors; oxidoreductase activity, acting on other nitrogenous compounds as donors, with NAD or NADP as acceptor; purine nucleoside binding; transition metal ion binding
Process: metabolic process; nitrate assimilation; nitrate metabolic process; nitrogen compound metabolic process; oxidation reduction